# beta-lytic metalloendopeptidase
KEGG ortholog K20749
EC: 3.4.24.32

Functional classification
  KEGG Orthology (KO) > Brite Hierarchies > Protein families: metabolism > Peptidases and inhibitors
  Enzymes > 3. Hydrolases > 3.4  Acting on peptide bonds (peptidases) > 3.4.24  Metalloendopeptidases > 3.4.24.32  beta-lytic metalloendopeptidase
  Peptidases and inhibitors > Metallo peptidases > Family M23

Cross-references
  COG: COG0739

References
  Li SL et al. Molecular cloning and nucleotide sequence of the beta-lytic protease gene from Achromobacter lyticus. J Bacteriol 172:6506-11 (1990) PMID:2228973
